beta-D-glucopyranosyl abscisate beta-glucosidase
KEGG ortholog K15748
Symbol: BG1
EC: 3.2.1.175

## Reactions catalysed
- Abscisic acid glucose ester + H2O <=> D-Glucose + Abscisate (R09723)

## Pathways
- Carotenoid biosynthesis (map00906)
- Biosynthesis of secondary metabolites (map01110)

## Functional classification
- Enzymes > 3. Hydrolases > 3.2  Glycosylases > 3.2.1  Glycosidases, i.e. enzymes that hydrolyse O- and S-glycosyl compounds > 3.2.1.175  beta-D-glucopyranosyl abscisate beta-glucosidase

## Genes in model organisms
- Arabidopsis thaliana (thale cress): BGLU18

## Cross-references
- CAZy: GH1

## References
- Lee KH et al. Activation of glucosidase via stress-induced polymerization rapidly increases active pools of abscisic acid. Cell 126:1109-20 (2006) PMID:16990135
